modulation, Extracellular Matrix Composition leads to Increase, Cell Proliferation
Key event relationship 3749, AOP-Wiki
Upstream event: modulation, Extracellular Matrix Composition
Downstream event: Increase, Cell Proliferation

Part of:
- Co-exposure to microplastics and cadmium leading to progression from NAFLD to liver tumorigenesis (AOP 638)